SynGO synapse annotation of Adora3
Organism: Rattus norvegicus
Type: Gene Ontology causal activity model
Rationale: The adenosine A3 receptor is a G-protein coupled receptor involved in the modulation of synaptic transmission in concert with A1 receptors. Application of the selective A3R agonist Cl-IB-MECA to acute hippocampal slices has no effect on basal synaptic transmission or on LTP generation at Schaffer Collateral synapses (Fig. 1 and 2). Application of adenosine caused an inhibition of evoked inhibitory responses that is mediated by A1 receptors that could be blocked by co-application of the A3R agonist Cl-IB-MECA (Fig. 3c). This effect could be blocked by the A3 antagonist MRS 1191 (Fig. 4b). 17/8/2017 Pim - The effect on SV exocytosis may be indirect as stated in the discussion: "The present studies have demonstrated that selective activation or antagonism of adenosine A3 receptors alone has no direct effect on synaptic transmission or synaptic plasticity in the CA1 region of rat hippocampus. However, activation of these receptors reduces the sensitivity of presynaptic A1 receptors that inhibit glutamate release in this preparation, whereas responses to other presynaptic modulators at these synapses are unaffected. Based on these results, we hypothesize that an important role of A3receptors in brain may be to regulate the level of sensitivity of A1 receptors, which normally are tonically activated by low concentrations of endogenous adenosine.". Experimental description: Hippocampal slices were obtained from 6- to 8-week- old, male Sprague Dawley rats
Gene products: Adora3

Annotated activities:
1. activity of Adora3 [field potential recording, pharmacological assay: PMID 8987783]
   part of: presynaptic modulation of chemical synaptic transmission (occurs in Schaffer collateral - CA1 synapse) [PMID 8987783]